Pathway: lipoprotein biosynthesis (diacylglyceryl transfer)
Organism: Clostridium novyi (strain NT)

Class: Protein modification

Member: Phosphatidylglycerol--prolipoprotein diacylglyceryl transferase, gene lgt (NT01CX_0143), UniProt A0Q200, EC 2.5.1.145
  L-cysteinyl-[prolipoprotein] + a 1,2-diacyl-sn-glycero-3-phospho-(1'-sn-glycerol) = an S-1,2-diacyl-sn-glyceryl-L-cysteinyl-[prolipoprotein] + sn-glycerol 1-phosphate + H(+) [RHEA:56712]
  Location: Cell membrane; Multi-pass membrane protein
  Evidence for the pathway: by sequence model
